(5Z)-dodecenoate biosynthesis I

Source: MetaCyc pathway diagram

Identifier: PWY0-862

Processes:
1. a (3R)-3-hydroxydecanoyl-[acp] => a (2E)-dec-2-enoyl-[acp] + H2O
   catalysed by: Fas; fatty acid synthase; FabZ; fatty acid synthase, β subunit; 3-hydroxyacyl-[acp] dehydrase; FabN; FabA
2. a (2E)-dec-2-enoyl-[acp] <=> a (3Z)-dec-3-enoyl-[acp]
   catalysed by: FabM; FabX; FabA; FabN
3. H+ + a malonyl-[acp] + a (3Z)-dec-3-enoyl-[acp] => a (5Z)-3-oxododec-5-enoyl-[acp] + acyl-carrier protein + CO2
   catalysed by: FabF; FabO; KASI
4. NADPH + H+ + a (5Z)-3-oxododec-5-enoyl-[acp] => NADP+ + a (3R,5Z)-3-hydroxydodec-5-enoyl-[acp]
5. a (3R,5Z)-3-hydroxydodec-5-enoyl-[acp] => H2O + a (3E,5Z)-dodeca-3,5-dienoyl-[acp]
   catalysed by: FabZ
6. NADH + a (3E,5Z)-dodeca-3,5-dienoyl-[acp] + H+ => a (5Z)-dodec-5-enoyl-[acp] + NAD+
